Reaction: 2-Keto-D-gluconic acid <=> 2-Dehydro-D-glucono-1,5-lactone + H2O
KEGG reaction R02659

Equation
2-Keto-D-gluconic acid <=> 2-Dehydro-D-glucono-1,5-lactone + H2O

Compounds
  H2O (C00001, H2O)
  2-Dehydro-D-glucono-1,5-lactone (C06440, C6H8O6)
  2-Keto-D-gluconic acid (C06473, C6H10O7)

Substrate-product pairs
  2-Dehydro-D-glucono-1,5-lactone / 2-Keto-D-gluconic acid (RC00765)
